CDK16: innate immunity interactions
Curated in InnateDB. Organism: Homo sapiens.

APP physically associates with CDK16 (PCTK1) (physical association). protein array, PMID 21832049